Relations of Homo sapiens DHRS4L2 in Comparative Toxicogenomics Database, through Pathway Commons

DHRS4L2 is affected by aflatoxin B1 [PMID 27153756]; all-trans-retinoic acid [PMID 33167477]; benzo[a]pyrene [PMID 27901495]; bisphenol A [PMID 25047013]; dexamethasone [PMID 25047013]; urethane [PMID 28818685].